Equation: (S)-nicotine + A + H2O = (S)-6-hydroxynicotine + AH2
Left side:
- (S)-nicotine [(S)-nicotinium(1+)]: CHEBI:59806; formula C10H15N2, charge 1; SMILES C[NH+]1CCC[C@H]1c1cccnc1
- A [hydrogen acceptor]: CHEBI:13193; formula R, charge 0; SMILES *
- H2O [water]: CHEBI:15377; formula H2O, charge 0; SMILES O
Right side:
- (S)-6-hydroxynicotine [(S)-6-hydroxynicotinium(1+)]: CHEBI:58182; formula C10H15N2O, charge 1; SMILES C[NH+]1CCC[C@H]1c1ccc(O)nc1
- AH2 [hydrogen donor]: CHEBI:17499; formula H2R, charge 0; SMILES [H]*[H]
Reaction SMILES (left to right): [H][C@@]1(C2=CC=CN=C2)CCC[NH+]1C.*.[H]O[H]>>[H][C@@]1(C2=CN=C(O)C=C2)CCC[NH+]1C.[H]*[H]
Status: approved, chemically balanced.

Enzymes curated in Swiss-Prot (3 proteins, 1 organisms):
- Paenarthrobacter nicotinovorans (Arthrobacter nicotinovorans): ndhM (Q59127; physiological direction left-to-right; experimental; PMID:5849820, PMID:7815950); ndhS (Q59128; physiological direction left-to-right; experimental; PMID:5849820, PMID:7815950); ndhL (Q93NH5; physiological direction left-to-right; experimental; PMID:5849820, PMID:7815950)

Literature: PMID:13610912, PMID:13475371, PMID:4962139, PMID:7815950, PMID:5849820

Enzyme classification: EC 1.5.99.4, nicotine 6-hydroxylase
Gene Ontology function: GO:0018535 nicotine dehydrogenase activity
Cross-references: MetaCyc NICOTINE-DEHYDROGENASE-RXN; KEGG R02860
Rhea entry RHEA:14769.
